Regulon: glcC regulon
Organism: Escherichia coli K-12 MG1655
Source: CoryneRegNet 7
Regulator gene: b2980, DNA-binding transcriptional dual regulator GlcC

Activated targets (6):
Operon starting at b2979
  - glcD (b2979), glycolate dehydrogenase, predicted FAD-linked subunit: site GGTCCTACCTGTGCA, experimental (RegulonDB)
  - glcB (b2976), malate synthase G: experimental (RegulonDB)
  - glcF (b4467), glycolate dehydrogenase,: experimental (RegulonDB)
  - glcA (b2975), glycolate/lactate:H(+) symporter GlcA: experimental (RegulonDB)
  - glcG (b2977), putative heme-binding protein GlcG: experimental (RegulonDB)
  - glcE (b4468), glycolate dehydrogenase, predicted FAD-binding subunit: experimental (RegulonDB)

Repressed targets (1):
- glcC (b2980), DNA-binding transcriptional dual regulator GlcC: site TGCACAGGTAGGACC, experimental (RegulonDB)
